BDH1
Organism: Homo sapiens
Identifier: Q02338
Protein name: D-beta-hydroxybutyrate dehydrogenase, mitochondrial

Regulation collected from pathway and interaction resources:
Signalling regulators without a cited paper, each activates BDH1: FOXA2 [Wang]
AR (Androgen receptor) regulates transcription of BDH1 [HTRIdb; PMID 20610535]
Transcription factors without a cited paper, each regulates transcription of BDH1: E2F1 [PAZAR, RegNetwork, TRED, DoRothEA confidence A]

Intercellular roles and location: intracellular
NetPath pathways: T Cell Receptor (TCR)